Regulon: Fur regulon
Species: Thermotoga sp. RQ2
Database: RegPrecise 3
Biological process: Iron homeostasis
Effector: Iron ion, (Fe2+)
Regulator family: FUR
Regulator locus tag: TRQ2_1048
Regulog: Fur - Thermotogales
Regulator type: Transcription factor
Regulation mode: repressor
Size: 8 genes in 4 operons
Method: comparative genomics reconstruction; positions are relative to the first gene's start codon

Regulated operons:
Operon feoA-feoB-TM0052-TM0053-TM0054
  Site: TTTGAGAATCATTCTCAAA at -35 (score 6.4)
  feoA (TRQ2_0896): ferrous iron transport protein A
  feoB (TRQ2_0895): ferrous iron transport protein B
  TM0052 (TRQ2_0894): hypothetical protein
  TM0053 (TRQ2_0893): alpha/beta hydrolase fold protein
  TM0054 (TRQ2_0892): hypothetical protein
Operon TM0180
  Site: TTTGAGAAACAATTTCAAA at -51 (score 5.4)
  TM0180 (TRQ2_0768): hypothetical protein
Operon tdxH
  Site: ATTGAGAATGGATATCAAA at -57 (score 5.6)
  tdxH (TRQ2_0119): peroxiredoxin
Operon bcp
  Site: ATTGAGAATTAGTTTCAAC at -38 (score 6)
  bcp (TRQ2_0551): bacterioferritin comigratory protein
